Candidate Homo sapiens genes, from OCR of the figure and alias matching: KLRG1, ATM, ATR, PDK1

Caption: The principal feature of exhaustion (left) is upregulation of inhibitory receptors such as PD-1. Engagement of PD-1 to its ligand (PD-L1) results in the inhibition of intracellular signaling pathways involved in the regulation of cell proliferation such as PI3K/AKT pathway. Inactivation of AKT (due to the lack of site-specific phosphorylation mediated by PI3K, mTORC (on Serine473), and PDK1 (on Threonine308)) in turn lifts the block on FOXO transcription factors and thereby activates p27, a repressor of cell cycle (G1-S transition). Senescence (right) can be induced by either AKT inhibitory receptors (e.g., KLRG-1) or DNA damage response mediators including ATM and ATR. KLRG-1 prevents AKT phosphorylation (on Serine473) removing its block on p27, and thereby results in cell cycle arrest. The DNA damage response components activate p53, p21, p38, and p16 which inhibit cell cycle progression by blocking the function of cyclins and cyclin-dependent kinases (CDKs). The figure adapted from [].
Paper: Counteracting CAR T cell dysfunction. Mansour Poorebrahim, et al. Oncogene. 2021;40(2):421-435. PMC7808935, F2
Pathway figure: Counteracting CAR T cell dysfunction
